enabled by ptk2ab Drer
GO-CAM causal activity model. Organism: Danio rerio.
Gene products: ptk2ab

Activities:
1. activity of ptk2ab [PMID 32097584]
   part of: regulation of convergent extension involved in gastrulation [PMID 32097584]